BCDIN3D (Homo sapiens): relations recorded in Comparative Toxicogenomics Database
This database curates links between chemicals and genes. Its gene-to-gene pairs are inferred by rule, often only because both genes are linked to the same chemical, so the cited papers may not show a direct effect.

BCDIN3D has its expression controlled by INS [PMID 28628672].
BCDIN3D is affected by 2-methylcholine [PMID 21179406]; 3-isobutyl-1-methyl-7H-xanthine [PMID 28628672]; 4,4'-sulfonyldiphenol [PMID 28628672]; Arsenic [PMID 21291286]; Lactic Acid [PMID 30851411]; acrylamide [PMID 28959563, 32763439]; all-trans-retinoic acid [PMID 33167477]; atrazine [PMID 22378314]; avobenzone [PMID 31016361]; benzo[a]pyrene [PMID 27901495]; bisphenol A [PMID 25047013, 25181051, 28628672]; cyclosporin A [PMID 25562108]; cylindrospermopsin [PMID 24921660]; dexamethasone [PMID 28628672]; doxorubicin [PMID 29803840]; indometacin [PMID 28628672]; iron dichloride [PMID 35984750]; methylmercury chloride [PMID 28001369]; ribonucleotide; temozolomide [PMID 31758290]; trichostatin A [PMID 24935251]; valproic acid [PMID 24935251, 25979313].